A biochemical reaction

[Equation]
ATP + Glutarate + CoA <=> ADP + Orthophosphate + Glutaryl-CoA

[Compounds]
* ATP (C00002, C10H16N5O13P3)
* ADP (C00008, C10H15N5O10P2)
* Orthophosphate (C00009, H3PO4)
* CoA (C00010, C21H36N7O16P3S)
* Glutarate (C00489, C5H8O4)
* Glutaryl-CoA (C00527, C26H42N7O19P3S)

[Substrate-product pairs]
* ATP / ADP (RC00002)
* CoA / Glutaryl-CoA (RC00004)
* Glutarate / Glutaryl-CoA (RC00014)

[Pathways]
* Fatty acid degradation (map00071)
* Lysine degradation (map00310)
* Metabolic pathways (map01100)

Name of this reaction: glutarate:CoA ligase (ADP-forming)
KEGG reaction R02402

[Enzymes]
* glutarate---CoA ligase (EC 6.2.1.6)

[Cross-references]
* RHEA: 14172
